TXK (TXK tyrosine kinase)
Signalling relations curated in SPIKE. Organism: Homo sapiens.

Upstream: FYN activates (+) TXK by phosphorylation [Chamorro 2001, PMID 11353545]
Interacts with: FYN [PMID 11353545]; ERBB2 [PMID 16273093]; ERBB3 [PMID 16273093]